Pathway: L-arginine degradation via ADI pathway
Organism: Clostridium botulinum (strain Loch Maree / Type A3)

Class: Amino-acid degradation

Sub-pathway: carbamoyl phosphate from L-arginine
Step 2 of 2: Ornithine carbamoyltransferase, gene arcB (CLK_1978), UniProt B1KXQ3, EC 2.1.3.3
  carbamoyl phosphate + L-ornithine = L-citrulline + phosphate + H(+) [RHEA:19513]
  Location: Cytoplasm
  Evidence for the pathway: by sequence model
